Organism: Escherichia coli K-12
Assembly: Heterohexamer

Components:
mazF (Endoribonuclease toxin MazF, UniProt P0AE70), 4 copies
mazE (Antitoxin MazE, UniProt P0AE72), 2 copies

PDB structures: 1ub4, 1mvf, 2mrn, 2mru, 5cqx, 5cqy, 3nfc, 5ck9, 5ckb, 5ckd, 5cke, 5ckf, 5ckh, 5co7, 5cr2
Evidence: physical interaction evidence used in manual assertion (ECO:0000353)
References: PMID 12718874, PMID 26991085

Complex: MazEF toxin-antitoxin complex
Complex Portal accession: CPX-1086
Also called: MazF2-MazE2-MazF2

Type II toxin-antitoxin (TA) system formed by the toxin (maxF), and the antitoxin (mazE). TA systems act as effectors of dormancy and persistence, with the toxin causing growth arrest by interfering with a vital cellular process, such as transcription, translation or DNA replication, and the cognate antitoxin neutralizing the toxin activity during normal growth conditions. Presence of free mazF toxin induces programmed cell death by cleavage of RNA specifically at ACA sequences to block protein synthesis. Under conditions of stress the antitoxins are selectively degraded by cellular proteases such as Lon (P0A9M0) and ClpXP (CPX-3176), leaving the toxins to exert their effectsl which result in growth arrest and cell dormancy. Both the antitoxin and, in most cases, the TA complex bind the TA promoter to repress transcription, with TA complexes repressing transcription more efficiently than the antitoxins alone by increasing the co-operativity of antitoxin binding to operators. Plays a role in biofilm formation.

Properties: Complex consists of an extended heterohexamer formed by repeating mazF and mazE dimers resulting in (mazF)2-(mazE)2-(mazF)2. The mazE homodimer contains a beta-barrel from which two extended C termini project, making interactions with flanking mazF homodimers. The mazE/mazF heterohexamer occupies a cylinder that is approximately 100 A in axial length and 40 A in diameter. Total solvent-accessible surface area buried on heterohexamer formation is 7180 A2 (3590 A2 for each copy of MazE interacting with one mazF homodimer).

Gene Ontology: cis-regulatory region sequence-specific DNA binding (GO:0000987); sequence-specific DNA binding (GO:0043565); single-species biofilm formation (GO:0044010); regulation of transcription, DNA-templated (GO:0006355); toxin-antitoxin complex (GO:0110001); regulation of growth (GO:0040008)